Enrichment by Gene Ontology (GO) and pathway terms were visualized using the ClueGO/CluePedia plugin from Cytoscape
Proteomic Profiling of Extracellular Vesicles Reveals Potential Biomarkers for Helicobacter pylori Infection and Gastric Cancer. Phawinee Subsomwong, et al. Helicobacter. 2025 Mar 03;30(2). PMC11876490, F4

Enrichment by Gene Ontology (GO) and pathway terms were visualized using the ClueGO/CluePedia plugin from Cytoscape. (A) The biological process (BP), molecular function (MF), and cellular component (CC) of DEGs PPI network of AGSEVs‐TN2wt and AGSEVs‐NI are shown. (B) The REACTOME pathway. The enrichment shows only significant GO terms and pathways (p < 0.05). The node color indicates the specific functional class that they are involved in. The colors represent various BP, MF, CC, and molecular pathways involved in the enrichment analysis of identified DEGs. The bold fonts indicate the most important functional GO terms and name of signaling pathway of each group. The names of the DEGs involved in each group are displayed in red font. The DEGs related to gastric cancer were shown in the black block

Text mining of the figure suggests these Homo sapiens genes: USO1, PSMB10, DNPH1, FTL, GAPDH, APLP2, SORD, LYZ, H2BC11, ATP2B1, TUBB2A, RUNX2, RBX1, GSK3B, EPB41L1, PCNA, ATP6V0A1, AGA, ATP6V0D1, HINT1, PEX5, SPTBN1
